Pathway: Serotonergic synapse - Homo sapiens (human)
KEGG pathway hsa04726
Organism: Homo sapiens (human) (Eukaryotes > Animals > Mammals > Primates)
Class: Organismal Systems > Nervous system

Serotonin (5-Hydroxytryptamine, 5-HT) is a monoamine neurotransmitter that plays important roles in physiological functions such as learning and memory, emotion, sleep, pain, motor function and endocrine secretion, as well as in pathological states including abnormal mood and cognition. Once released from presynaptic axonal terminals, 5-HT binds to receptors, which have been divided into 7 subfamilies on the basis of conserved structures and signaling mechanisms. These families include the ionotropic 5-HT3 receptors and G-protein-coupled 5-HT receptors, the 5-HT1 (Gi /Go -coupled), 5-HT2(Gq-coupled), 5-HT4/6/7 (Gs-coupled) and 5-HT5 receptors. Presynaptically localized 5-HT1B receptors are thought to be the autoreceptors that suppress excess 5-HT release. 5-HT's actions are terminated by transporter- mediated reuptake into neurons, leading to catabolism by monoamine oxidase.

Interactions and regulation:
Key: -> activation, -| inhibition, => induced expression, =| repressed expression, --- binding, -+- dissociation, ..> indirect effect, -/- lost interaction, ... state change.
Calcium cation -> TRPC1
Serotonin -> HTR2A/HTR2B/HTR2C
HTR2A/HTR2B/HTR2C -> GNAQ
GNAQ -> PLCB1 group (PLCB1, PLCB2, PLCB3, PLCB4)
PLCB1 group -> D-myo-Inositol 1,4,5-trisphosphate
D-myo-Inositol 1,4,5-trisphosphate -> ITPR1/ITPR2/ITPR3
Serotonin -> HTR3C group (HTR3C, HTR3D, HTR3E, HTR3A, HTR3B); HTR4/HTR6/HTR7; HTR1A group (HTR1A, HTR1B, HTR1D, HTR1E, HTR1F); HTR5A
HTR2A/HTR2B/HTR2C -> CACNA1C group (CACNA1C, CACNA1D, CACNA1F, CACNA1S)
GNAQ -> PLA2G4B group (PLA2G4B, PLA2G4E, PLA2G4F, PLA2G4D, PLA2G4A, PLA2G4C, JMJD7-PLA2G4B)
HTR5A -> GNB5 group (GNB5, GNAI1, GNAI2, GNAI3, GNAO1, GNB1, GNB2, GNB3, GNG3, GNG4, GNG5, GNG7, GNG10, GNG11, GNGT1, GNGT2, GNG13, GNG2, GNG12, GNB4, GNG8)
GNB5 group -> PLCB1 group; KCNJ3 group (KCNJ3, KCNJ5, KCNJ6, KCNJ9)
GNB5 group -| CACNA1A/CACNA1B; ADCY5
HTR1A group -> GNB5 group
HTR4/HTR6/HTR7 -> GNAS
GNAS -> ADCY5
Diacylglycerol -> PRKCA/PRKCB/PRKCG
Calcium cation -> PRKCA/PRKCB/PRKCG
PTGS1/PTGS2 -| ADCY5 (indirect effect)
PRKCA/PRKCB/PRKCG -| CASP3
Calcium cation -> HRAS/KRAS/NRAS; DUSP1 (indirect effect)
DUSP1 -| MAPK1/MAPK3 (dephosphorylation)
MAPK1/MAPK3 -> PRKCA/PRKCB/PRKCG
HRAS/KRAS/NRAS -> ARAF/RAF1/BRAF
ARAF/RAF1/BRAF -> MAP2K1
MAP2K1 -> MAPK1/MAPK3 (phosphorylation)
RAPGEF3 -> 3',5'-Cyclic AMP
3',5'-Cyclic AMP -> PRKACA/PRKACB/PRKACG

Genes:
PLA2G4B (100137049): phospholipase A2 group IVB [K16342; EC 3.1.1.4]
RAPGEF3 (10411): Rap guanine nucleotide exchange factor 3 [K08014]
GNB5 (10681): G protein subunit beta 5 [K04539]
107987478: cytochrome P450 2D6-like [K17712; EC 1.14.14.1]
CYP2D6 (107987479): cytochrome P450 2D6 [K17712; EC 1.14.14.1]
ADCY5 (111): adenylate cyclase 5 [K08045; EC 4.6.1.1]
TPH2 (121278): tryptophan hydroxylase 2 [K00502; EC 1.14.16.4]
PLA2G4E (123745): phospholipase A2 group IVE [K16342; EC 3.1.1.4]
CYP2C19 (1557): cytochrome P450 family 2 subfamily C member 19 [K07413, K17721; EC 1.14.14.1, 1.14.14.51, 1.14.14.52, 1.14.14.53, 1.14.14.75, 1.14.14.-]
CYP2C8 (1558): cytochrome P450 family 2 subfamily C member 8 [K07413, K17718; EC 1.14.14.1, 1.14.14.1]
CYP2C9 (1559): cytochrome P450 family 2 subfamily C member 9 [K07413, K17719; EC 1.14.14.1, 1.14.14.51, 1.14.14.52, 1.14.14.53, 1.14.14.-]
CYP2C18 (1562): cytochrome P450 family 2 subfamily C member 18 [K07413, K17720; EC 1.14.14.1, 1.14.14.1]
CYP2D7 (1564): cytochrome P450 family 2 subfamily D member 7 (gene/pseudogene) [K17712; EC 1.14.14.1]
CYP2D6 (1565): cytochrome P450 family 2 subfamily D member 6 (gene/pseudogene) [K07414, K17712; EC 1.14.14.1, 1.14.14.1]
CYP2J2 (1573): cytochrome P450 family 2 subfamily J member 2 [K07418; EC 1.14.14.1, 1.14.14.73, 1.14.14.74, 1.14.14.75]
DDC (1644): dopa decarboxylase [K01593; EC 4.1.1.28, 4.1.1.105]
HTR3C (170572): 5-hydroxytryptamine receptor 3C [K04819]
DUSP1 (1843): dual specificity phosphatase 1 [K21278; EC 3.1.3.16, 3.1.3.48]
HTR3D (200909): 5-hydroxytryptamine receptor 3D [K04819]
PLCB1 (23236): phospholipase C beta 1 [K05858; EC 3.1.4.11]
ALOX12 (239): arachidonate 12-lipoxygenase, 12S type [K00458; EC 1.13.11.31]
ALOX5 (240): arachidonate 5-lipoxygenase [K00461; EC 1.13.11.34]
ALOX12B (242): arachidonate 12-lipoxygenase, 12R type [K08021; EC 1.13.11.-]
ALOX15 (246): arachidonate 15-lipoxygenase [K00460; EC 1.13.11.33]
ALOX15B (247): arachidonate 15-lipoxygenase type B [K08022; EC 1.13.11.33, 1.13.11.-]
PLA2G4F (255189): phospholipase A2 group IVF [K16342; EC 3.1.1.4]
GABRB1 (2560): gamma-aminobutyric acid type A receptor subunit beta1 [K05181]
GABRB2 (2561): gamma-aminobutyric acid type A receptor subunit beta2 [K05181]
GABRB3 (2562): gamma-aminobutyric acid type A receptor subunit beta3 [K05181]
CYP4X1 (260293): cytochrome P450 family 4 subfamily X member 1 [K07428; EC 1.14.14.1]
GNAI1 (2770): G protein subunit alpha i1 [K04630]
GNAI2 (2771): G protein subunit alpha i2 [K04630]
GNAI3 (2773): G protein subunit alpha i3 [K04630]
GNAO1 (2775): G protein subunit alpha o1 [K04534]
GNAQ (2776): G protein subunit alpha q [K04634]
GNAS (2778): GNAS complex locus [K04632]
GNB1 (2782): G protein subunit beta 1 [K04536]
GNB2 (2783): G protein subunit beta 2 [K04537]
GNB3 (2784): G protein subunit beta 3 [K07825]
GNG3 (2785): G protein subunit gamma 3 [K04540]
GNG4 (2786): G protein subunit gamma 4 [K04541]
GNG5 (2787): G protein subunit gamma 5 [K04542]
GNG7 (2788): G protein subunit gamma 7 [K04543]
GNG10 (2790): G protein subunit gamma 10 [K04545]
GNG11 (2791): G protein subunit gamma 11 [K04546]
GNGT1 (2792): G protein subunit gamma transducin 1 [K04548]
GNGT2 (2793): G protein subunit gamma transducin 2 [K04549]
PLA2G4D (283748): phospholipase A2 group IVD [K16342; EC 3.1.1.4]
HTR3E (285242): 5-hydroxytryptamine receptor 3E [K04819]
HRAS (3265): HRas proto-oncogene, GTPase [K02833]
HTR1A (3350): 5-hydroxytryptamine receptor 1A [K04153]
HTR1B (3351): 5-hydroxytryptamine receptor 1B [K04153]
HTR1D (3352): 5-hydroxytryptamine receptor 1D [K04153]
HTR1E (3354): 5-hydroxytryptamine receptor 1E [K04153]
HTR1F (3355): 5-hydroxytryptamine receptor 1F [K04153]
HTR2A (3356): 5-hydroxytryptamine receptor 2A [K04157]
HTR2B (3357): 5-hydroxytryptamine receptor 2B [K04157]
HTR2C (3358): 5-hydroxytryptamine receptor 2C [K04157]
HTR3A (3359): 5-hydroxytryptamine receptor 3A [K04819]
HTR4 (3360): 5-hydroxytryptamine receptor 4 [K04160]
HTR5A (3361): 5-hydroxytryptamine receptor 5A [K04161]
HTR6 (3362): 5-hydroxytryptamine receptor 6 [K04162]
HTR7 (3363): 5-hydroxytryptamine receptor 7 [K04163]
APP (351): amyloid beta precursor protein [K04520]
ARAF (369): A-Raf proto-oncogene, serine/threonine kinase [K08845; EC 2.7.11.1]
ITPR1 (3708): inositol 1,4,5-trisphosphate receptor type 1 [K04958]
ITPR2 (3709): inositol 1,4,5-trisphosphate receptor type 2 [K04959]
ITPR3 (3710): inositol 1,4,5-trisphosphate receptor type 3 [K04960]
KCND2 (3751): potassium voltage-gated channel subfamily D member 2 [K04892]
KCNJ3 (3760): potassium inwardly rectifying channel subfamily J member 3 [K04997]
KCNJ5 (3762): potassium inwardly rectifying channel subfamily J member 5 [K04999]
KCNJ6 (3763): potassium inwardly rectifying channel subfamily J member 6 [K05000]
KCNJ9 (3765): potassium inwardly rectifying channel subfamily J member 9 [K05002]
KCNN2 (3781): potassium calcium-activated channel subfamily N member 2 [K04943]
KRAS (3845): KRAS proto-oncogene, GTPase [K07827]
MAOA (4128): monoamine oxidase A [K00274; EC 1.4.3.4]
MAOB (4129): monoamine oxidase B [K00274; EC 1.4.3.4]
NRAS (4893): NRAS proto-oncogene, GTPase [K07828]
GNG13 (51764): G protein subunit gamma 13 [K04547]
PLA2G4A (5321): phospholipase A2 group IVA [K16342; EC 3.1.1.4]
PLCB2 (5330): phospholipase C beta 2 [K05858; EC 3.1.4.11]
PLCB3 (5331): phospholipase C beta 3 [K05858; EC 3.1.4.11]
PLCB4 (5332): phospholipase C beta 4 [K05858; EC 3.1.4.11]
GNG2 (54331): G protein subunit gamma 2 [K07826]
PRKACA (5566): protein kinase cAMP-activated catalytic subunit alpha [K04345; EC 2.7.11.11]
PRKACB (5567): protein kinase cAMP-activated catalytic subunit beta [K04345; EC 2.7.11.11]
PRKACG (5568): protein kinase cAMP-activated catalytic subunit gamma [K04345; EC 2.7.11.11]
PRKCA (5578): protein kinase C alpha [K02677; EC 2.7.11.13]
PRKCB (5579): protein kinase C beta [K02677, K19662; EC 2.7.11.13, 2.7.11.13]
PRKCG (5582): protein kinase C gamma [K02677, K19663; EC 2.7.11.13, 2.7.11.13]
MAPK1 (5594): mitogen-activated protein kinase 1 [K04371; EC 2.7.11.24]
MAPK3 (5595): mitogen-activated protein kinase 3 [K04371; EC 2.7.11.24]
GNG12 (55970): G protein subunit gamma 12 [K04347]
MAP2K1 (5604): mitogen-activated protein kinase kinase 1 [K04368; EC 2.7.12.2]
PTGS1 (5742): prostaglandin-endoperoxide synthase 1 [K00509; EC 1.14.99.1]
PTGS2 (5743): prostaglandin-endoperoxide synthase 2 [K11987; EC 1.14.99.1]
RAF1 (5894): Raf-1 proto-oncogene, serine/threonine kinase [K04366; EC 2.7.11.1]
GNB4 (59345): G protein subunit beta 4 [K04538]
SLC6A4 (6532): solute carrier family 6 member 4 [K05037]
SLC18A1 (6570): solute carrier family 18 member A1 [K08155]
SLC18A2 (6571): solute carrier family 18 member A2 [K08155]
BRAF (673): B-Raf proto-oncogene, serine/threonine kinase [K04365; EC 2.7.11.1]
TPH1 (7166): tryptophan hydroxylase 1 [K00502; EC 1.14.16.4]
TRPC1 (7220): transient receptor potential cation channel subfamily C member 1 [K04964]
CACNA1A (773): calcium voltage-gated channel subunit alpha1 A [K04344]
CACNA1B (774): calcium voltage-gated channel subunit alpha1 B [K04849]
CACNA1C (775): calcium voltage-gated channel subunit alpha1 C [K04850]
CACNA1D (776): calcium voltage-gated channel subunit alpha1 D [K04851]
CACNA1F (778): calcium voltage-gated channel subunit alpha1 F [K04853]
CACNA1S (779): calcium voltage-gated channel subunit alpha1 S [K04857]
CASP3 (836): caspase 3 [K02187; EC 3.4.22.56]
PLA2G4C (8605): phospholipase A2 group IVC [K16342; EC 3.1.1.4]
JMJD7-PLA2G4B (8681): JMJD7-PLA2G4B readthrough [K16342; EC 3.1.1.4]
HTR3B (9177): 5-hydroxytryptamine receptor 3B [K04819]
GNG8 (94235): G protein subunit gamma 8 [K04544]

Compounds on the reference map, across all species:
Calcium cation; L-Tryptophan; Diacylglycerol; Arachidonate; Potassium cation; Prostaglandin H2; 3',5'-Cyclic AMP; Prostaglandin E2; Prostaglandin F2alpha; 5-Hydroxy-L-tryptophan; Prostaglandin D2; Serotonin; Leukotriene A4; D-myo-Inositol 1,4,5-trisphosphate; Sodium cation; Leukotriene B4; Leukotriene C4; Thromboxane A2; 8(R)-HPETE; 5(S)-HPETE; 5-Hydroxyindoleacetate; Prostaglandin A2; Prostaglandin B2; Prostaglandin C2; Prostaglandin G2; Prostaglandin J2; Thromboxane B2; 11-Dehydro-thromboxane B2; 12(S)-HPETE; 15(S)-HPETE; 5,6-EET; 8,9-EET; 11,12-EET; 14,15-EET; 5,6-DHET; 8,9-DHET; 11,12-DHET; 14,15-DHET; 12(R)-HPETE; 11(R)-HPETE; 9(S)-HPETE; 8(S)-HPETE

Network elements:
Serotonin metabolism (N01551): Trp -- TPH1/2 >> DDC -> Serotonin -- MAO -> 5-HIAL
Serotonin-HTR2-GNAQ/11 signaling pathway (N01900): Serotonin -> HTR2 -> (GNAQ,GNA11) -> (PLCB,PLA2G4)
Serotonin-HTR1/5-GNAI/O signaling pathway (N01901): Serotonin -> (HTR1,HTR5A) -> (GNAI,GNAO) -| ADCY
Transport of serotonin, SLC6A4 (N01902): Serotonin(extracellular) -- SLC6A4 -> Serotonin(cyto)

Drugs:
Cocaine (USP); Reserpine (JP18/USP/INN); Amoxapine (JP18/USP/INN); Chlorpromazine (USP/INN); Cisapride (USP/INN); Clozapine (JAN/USP/INN); Fluoxetine (USAN/INN); Mazindol (JAN/USP/INN); Trimipramine (USAN/INN); Zolmitriptan (JAN/USP/INN); Risperidone (JP18/USP/INN); Sumatriptan (JAN/USP/INN); Olanzapine (JAN/USP/INN); Ondansetron (JAN/USP/INN); Quetiapine fumarate (JP18/USP); Protriptyline hydrochloride (USP); Phenelzine sulfate (USP); Carbidopa (USP); Sertindole (USAN/INN); Mirtazapine (JAN/USP/INN); Naratriptan hydrochloride (JAN/USP); Rizatriptan benzoate (JAN/USP); Sumatriptan succinate (JAN/USP); Granisetron hydrochloride (JAN/USP); Ondansetron hydrochloride hydrate (JAN/USP); Methysergide maleate (USP); Buspirone hydrochloride (USP); Dolasetron mesylate (USP); Butamben (USP); Selegiline hydrochloride (JAN/USP); Chlorpromazine hydrochloride (JP18/USP); Loxapine succinate (USP); Mesoridazine besylate (USP); Amitriptyline hydrochloride (JP18/USP); Clomipramine hydrochloride (JP18/USP); Desipramine hydrochloride (JAN/USP); Doxepin hydrochloride (USP); Imipramine hydrochloride (JP18/USP); Nortriptyline hydrochloride (JP18/USP/INN); Nefazodone hydrochloride (USP); Trazodone hydrochloride (JAN/USP); Venlafaxine hydrochloride (JAN/USP); Citalopram hydrobromide (USP); Fluoxetine hydrochloride (JAN/USP); Fluvoxamine maleate (JP18/USP); Sertraline hydrochloride (JAN/USP); Tranylcypromine sulfate (USP); Lazabemide hydrochloride (JAN/USAN); Milnacipran hydrochloride (JAN/USAN); Aripiprazole (JP18/USP/INN); Blonanserin (JAN/INN); Duloxetine hydrochloride (JAN/USP); Lofepramine hydrochloride (JAN/USAN); Zotepine (JAN/INN); Mianserin hydrochloride (JAN/USAN); Opipramol hydrochloride (JAN/USAN); Propericiazine (JAN); Xaliproden hydrochloride (JAN); Dothiepin hydrochloride (USAN); Azasetron hydrochloride (JAN); Sarpogrelate hydrochloride (JP18); Benserazide hydrochloride (JP18); Fabesetron hydrochloride (JAN); Safrazine hydrochloride (JAN); Ziprasidone hydrochloride (USP); Eletriptan hydrobromide (JAN/USAN); Tandospirone citrate (JAN/USAN); Mosapride citrate hydrate (JP18); Ramosetron hydrochloride (JAN); Tropisetron hydrochloride (JAN); Cisapride (JAN); Ziprasidone mesylate (USAN); Tropisetron (INN); Indeloxazine hydrochloride (JAN/USAN); Cocaine hydrochloride (JP18/USP); Dihydroergotamine mesylate (USP); Cyproheptadine hydrochloride (JP18/USP); Methamphetamine hydrochloride (JP18/USP); Paroxetine hydrochloride hemihydrate (USP); Flurbiprofen sodium (USP); Loxapine (USAN/INN); Methysergide (USAN/INN); Sertraline (INN); Paroxetine (USP/INN); Ketanserin (USAN/INN); Trimipramine maleate (JAN/USP); Toloxatone (INN); Brofaromine (INN); Moclobemide (USAN/INN); Rasagiline mesylate (USAN); Befloxatone (INN); Pargyline hydrochloride (USAN); Escitalopram oxalate (JAN/USP); Flesinoxan (INN); Sunepitron hydrochloride (USAN); Desvenlafaxine succinate (USAN); Sibutramine hydrochloride (USP); Eptapirone (INN); Flibanserin (USAN/INN); Agomelatine (INN); Iproniazid (INN); Isocarboxazid (INN); Cimoxatone (INN); Indisetron hydrochloride (JAN); Fananserin (USAN/INN); Iloperidone (USAN/INN); Mesoridazine (USAN/INN); Ocaperidone (USAN); Pipotiazine palmitate (USAN); Setoperone (USAN/INN); Tiospirone hydrochloride (USAN); Tegaserod maleate (USAN); Adatanserin hydrochloride (USAN); Alaproclate (USAN/INN); Almotriptan (USAN); Almotriptan malate (USP); Alniditan dihydrochloride (USAN); Alosetron hydrochloride (USAN); Alpidem (USAN/INN); Altanserin tartrate (USAN); Amesergide (USAN/INN); Asenapine maleate (JAN/USAN); Atiprosin maleate (USAN); Avitriptan fumarate (USAN); Batanopride hydrochloride (USAN); Bemesetron (USAN/INN); Benserazide (USAN/INN); Ladostigil tartrate (USAN); Clorgiline (INN); Chlorpromazine hibenzate (JAN); Caroxazone (USAN/INN); Cidoxepin hydrochloride (USAN); Cilansetron (USAN/INN); Cilansetron hydrochloride (USAN); Dapoxetine hydrochloride (USAN); Dazopride fumarate (USAN); Dexfenfluramine hydrochloride (USAN); Dexmethylphenidate hydrochloride (USAN); Selegiline (USAN/INN); Mofegiline hydrochloride (USAN); Dextroamphetamine (USAN); Elzasonan citrate (USAN); Elzasonan hydrochloride (USAN); Chlorpromazine phenolphthalinate (JAN); Esmirtazapine maleate (USAN); Etryptamine acetate (USAN); Fenfluramine hydrochloride (JAN/USAN); Frovatriptan succinate (USAN); Galdansetron hydrochloride (USAN); Gepirone hydrochloride (USAN); Glemanserin (USAN/INN); Granisetron (JAN/USAN/INN); Indorenate hydrochloride (USAN); Ipsapirone hydrochloride (USAN); Itasetron (USAN/INN); Lazabemide (USAN/INN); Lecozotan hydrochloride (USAN); Lubazodone hydrochloride (USAN); Lurasidone hydrochloride (JAN/USAN); Lurosetron mesylate (USAN); Metrenperone (USAN/INN); Milacemide hydrochloride (USAN); Minaprine (USAN/INN); Minaprine hydrochloride (USAN); Mirisetron maleate (USAN); Paliperidone (JAN/USP/INN); Paliperidone palmitate (JAN/USAN); Palonosetron hydrochloride (JAN/USP); Pancopride (USAN/INN); Paroxetine hydrochloride (USP); Paroxetine mesylate (USAN); Pelanserin hydrochloride (USAN); Phentermine (USAN/INN); Phentermine hydrochloride (USP); Piboserod hydrochloride (USAN); Pizotyline (USAN); Quipazine maleate (USAN); Ritanserin (USAN/INN); Rizatriptan sulfate (USAN); Sarizotan hydrochloride (USAN); Sergolexole maleate (USAN); Sulamserod hydrochloride (USAN); Suritozole (USAN/INN); Tegaserod (USAN/INN); Tropanserin hydrochloride (USAN); Xaliproden (USAN); Zacopride hydrochloride (USAN); Zalospirone hydrochloride (USAN); Zatosetron maleate (USAN); Renzapride (INN); Bifeprunox (USAN/INN); Bifeprunox mesylate (USAN); Lorcaserin hydrochloride (USAN); Olanzapine pamoate (USAN); Pruvanserin (USAN/INN); Pruvanserin hydrochloride (USAN); Vabicaserin hydrochloride (USAN); Isometheptene mucate (USP); Alosetron (INN); Palonosetron (INN); Cyamemazine (INN); Captodiame (BAN); Imipraminoxide (INN); Nialamide (INN); Iproclozide (INN); Amfetamine (INN); Amitriptyline (INN); Amitriptylinoxide (INN); Azasetron (INN); Benzfetamine (INN); Benzfetamine hydrochloride; Buspirone (INN); Cinitapride (INN); Cinitapride tartrate; Citalopram (USP/INN); Citalopram hydrochloride; Clomipramine (INN); Cyamemazine tartrate; Cyproheptadine (INN); Desipramine (INN); Desvenlafaxine (INN); Dexfenfluramine (INN); Dexmethylphenidate (INN); Dihydroergotamine (INN); Dihydroergotamine tartrate; Dolasetron (INN); Dosulepin (INN); Doxepin (INN); Duloxetine (INN); Eletriptan (INN); Escitalopram (INN); Fenfluramine (INN); Fluvoxamine (INN); Frovatriptan (INN); Imipramine (INN); Imipramine pamoate (USP); Imipraminoxide hydrochloride; Indeloxazine (INN); Iproniazid phosphate; Ketanserin tartrate; Lofepramine (INN); Loxapine hydrochloride; Metamfetamine (INN); Mianserin (INN); Milnacipran (INN); Mosapride (INN); Naratriptan (INN); Nefazodone (INN); Nortriptyline (INN); Opipramol (INN); Phenelzine (BAN); Pipotiazine (INN); Pirlindole (INN); Pirlindole hydrochloride; Pizotifen malate; Protriptyline (INN); Pargyline (INN); Quetiapine (INN); Ramosetron (INN); Rasagiline (USAN/INN); Rizatriptan (INN); Sarpogrelate (INN); Sibutramine (INN); Tandospirone (INN); Tetrabenazine (JAN/INN); Tranylcypromine (INN); Trazodone (INN); Venlafaxine (INN); Ziprasidone (INN); Pimavanserin tartrate (USAN); Prucalopride (USAN/INN); Naluzotan (USAN/INN); Naluzotan hydrochloride (USAN); Pardoprunox hydrochloride (USAN); Pardoprunox (USAN/INN); Nelotanserin (USAN/INN); Velusetrag (USAN/INN); Velusetrag hydrochloride (USAN); Vilazodone (USAN/INN); Vilazodone hydrochloride (USAN); Itasetron hydrochloride hydrate (JAN); Chlorpromazine tannate (JAN); Cariprazine hydrochloride (JAN/USAN); Naronapride (USAN/INN); Naronapride dihydrochloride (USAN); Telotristat (USAN/INN); Telotristat ethyl (USAN); Telotristat etiprate (USAN); Cariprazine (USAN/INN); Eplivanserin (USAN/INN); Levomilnacipran (USAN/INN); Amitifadine (USAN); Amitifadine hydrochloride (USAN); Cerlapirdine (USAN); Cerlapirdine hydrochloride (USAN); Levomilnacipran hydrochloride (USAN); Prucalopride succinate (USAN); Safinamide (USAN/INN); Tedatioxetine (USAN); Tedatioxetine hydrobromide (USAN); Vortioxetine (USAN); Vortioxetine hydrobromide (JAN/USAN); Safinamide mesylate (USAN); Brexpiprazole (JAN/USAN/INN); Lasmiditan (USAN/INN); Aripiprazole cavoxil (USAN); Aripiprazole lauroxil (USAN); Lasmiditan succinate (JAN/USAN); Liafensine (USAN/INN); Aripiprazole hydrate (JAN); Valbenazine (USAN/INN); Centanafadine (USAN/INN); Centanafadine hydrochloride (USAN); Deutetrabenazine (USAN/INN); Idalopirdine hydrochloride (JAN); Rasagiline tartrate; Valbenazine tosylate (USAN); Mirtazapine hydrate (JAN); Lumateperone (USAN/INN); Lumateperone tosylate (USAN); Midomafetamine (USAN/INN); Relenopride (USAN/INN); Relenopride hydrochloride (USAN); Sembragiline (USAN/INN); Rodatristat (USAN); Rodatristat ethyl (USAN); Lorcaserin hydrochloride hemihydrate; Eletriptan hydrobromide monohydrate; Desvenlafaxine succinate anhydrous; Amphetamine aspartate monohydrate; Lecanemab (USAN); Ampreloxetine (USAN/INN); Ampreloxetine hydrochloride (USAN); Asenapine (INN); Toludesvenlafaxine (USAN/INN); Toludesvenlafaxine hydrochloride (USAN); Felcisetrag (USAN/INN); Venlafaxine besylate monohydrate; Ulotaront (USAN/INN); Ulotaront hydrochloride (JAN/USAN); Utreloxastat (JAN/USAN/INN); Vortioxetine hemihydrobromide (USAN); Brolamfetamine (INN); Sabirnetug (USAN/INN); Psilocybin (USAN); Midomafetamine hydrochloride (USAN); Bexicaserin (USAN/INN); Bexicaserin hydrochloride (USAN); Usilnetug (USAN/INN); Milsaperidone (USAN); Deupsilocin besylate (USAN); Deupsilocin (USAN/INN); Brexpiprazole fumarate hydrate (JAN)

Related pathways:
Tryptophan metabolism; Arachidonic acid metabolism; Calcium signaling pathway; Synaptic vesicle cycle; Bile secretion

References:
Millan MJ et al. Signaling at G-protein-coupled serotonin receptors: recent advances and future research directions. Trends Pharmacol Sci 29:454-64 (2008) doi:10.1016/j.tips.2008.06.007
Bockaert J et al. Neuronal 5-HT metabotropic receptors: fine-tuning of their structure, signaling, and roles in synaptic modulation. Cell Tissue Res 326:553-72 (2006) doi:10.1007/s00441-006-0286-1
Raymond JR et al. Multiplicity of mechanisms of serotonin receptor signal transduction. Pharmacol Ther 92:179-212 (2001) doi:10.1016/S0163-7258(01)00169-3
Noda M et al. Multiple signal transduction pathways mediated by 5-HT receptors. Mol Neurobiol 29:31-9 (2004) doi:10.1385/MN:29:1:31
Daubert EA and Condron BG. Serotonin: a regulator of neuronal morphology and circuitry. Trends Neurosci 33:424-34 (2010) doi:10.1016/j.tins.2010.05.005
Chameau P and van Hooft JA. Serotonin 5-HT(3) receptors in the central nervous system. Cell Tissue Res 326:573-81 (2006) doi:10.1007/s00441-006-0255-8
Tournois C et al. Cross-talk between 5-hydroxytryptamine receptors in a serotonergic cell line. Involvement of arachidonic acid metabolism. J Biol Chem 273:17498-503 (1998) PMID:9651340
Iliff JJ et al. Epoxyeicosanoid signaling in CNS function and disease. Prostaglandins Other Lipid Mediat 91:68-84 (2010) doi:10.1016/j.prostaglandins.2009.06.004
Adayev T et al. The G protein-coupled 5-HT1A receptor causes suppression of caspase-3 through MAPK and protein kinase Calpha. Biochim Biophys Acta 1640:85-96 (2003) doi:10.1016/S0167-4889(03)00023-5
Albert PR and Tiberi M. Receptor signaling and structure: insights from serotonin-1 receptors. Trends Endocrinol Metab 12:453-60 (2001) doi:10.1016/S1043-2760(01)00498-2
Durham PL and Russo AF. Serotonergic repression of mitogen-activated protein kinase control of the calcitonin gene-related peptide enhancer. Mol Endocrinol 12:1002-9 (1998) PMID:9658404
Robert S et al. Regulation of the amyloid precursor protein ectodomain shedding by the 5-HT4 receptor and Epac. FEBS Lett 579:1136-42 (2005) doi:10.1016/j.febslet.2005.01.010
Lezoualc'h F and Robert SJ. The serotonin 5-HT4 receptor and the amyloid precursor protein processing. Exp Gerontol 38:159-66 (2003) doi:10.1016/S0531-5565(02)00157-2
Durham PL and Russo AF. Differential regulation of mitogen-activated protein kinase-responsive genes by the duration of a calcium signal. Mol Endocrinol 14:1570-82 (2000) doi:10.1210/mend.14.10.0529
Hagberg GB et al. Stimulation of 5-HT2A receptors on astrocytes in primary culture opens voltage-independent Ca2+ channels. Neurochem Int 32:153-62 (1998) PMID:9542727
Nestler EJ et al. Molecular neuropharmacology: A foundation for clinical neuroscience The McGraw-Hill Companies, Inc. (2001)
